Primary malignant neoplasm of brain
Organism: Homo sapiens
Source: DisGeNet, disease

Members (33):
- ALK, AMOT, CCND1, CDK4, CDKN2A, CYP2C9, DAPK1, DLL1, DTX2, EML4, FJX1, HES5, HRAS, IL2, IQGAP1, IQGAP2, ITGB2, MGMT, NRARP, PCNA, PON1, PTCH1, RELA, S100B, SIRT1, SMO, SOD2, SOX2, SPP1, TGFBR2, TGM2, VEGFA, YAP1